Dysfunction of intracellular signals in chronic hyperglycemia
The molecular mechanisms of incretin resistance in Type 2 Diabetes Mellitus (T2DM). Rawayh Muslim Albaghlany, et al. Nutr Diabetes. 2026;16(NA). PMC13315620, F1

This schematic illustrates the etiology of chronic hyperglycemia as a disruptor of intracellular signaling pathways, which subsequently impairs insulin secretion in pancreatic β-cells. Specifically, chronic hyperglycemia diminishes the activity of the cAMP/PKA signaling pathway, leading to a defect in cAMP/PKA signaling. This disruption results in elevated levels of ICER/PKA-Riα, thereby downregulating PKA activity. The consequent reduction in CREB phosphorylation suppresses insulin gene expression, terminating in decreased insulin secretion. Chronic hyperglycemia also induces downregulation of ARRB2 expression and impairs the ERK/CREB signaling pathways through biased signaling mechanisms. The diminished efficacy of these signaling pathways significantly contributes to the observed decline in insulin secretion. Furthermore, the effects of chronic hyperglycemia lead to a reduction in TCF7L2 levels, downregulating AKT signaling. Inhibition of insulin gene expression occurs as FOXO1 translocates into the nucleus due to the suppressed AKT pathway, whereby the inhibition of FOXO1 acts as a secondary factor, further exacerbating the decline in insulin secretion

Automatic matches of the figure's words to Homo sapiens gene names (unchecked): MAPK8, MAPK9, MAPK10, FOXO1, NFKB1, CREB1, CREB3, CREB5, CREB3L1, CREB3L2, CREB3L3, CREB3L4, CREM, ATF1, ATF2, PRKAR1A, PRKAR1B, PRKAR2A, PRKAR2B, PRKACA, PRKACB, PRKACG, RAPGEF4, GNAQ, GNA11, GNA14, GNA15, PRRT2, PRKCA, PRKCB, PRKCD, PRKCE, PRKCG, PRKCH, PRKCI, PRKCQ, PRKCZ, PRKD3
